Decrease, Cell proliferation leads to Decrease, Growth
Key event relationship 2205, AOP-Wiki
Upstream event: Decrease, Cell proliferation
Downstream event: Decrease, Growth

Taxa (evidence): zebrafish (high)
Life stages: Embryo (high)
Sex: Unspecific (high)

Part of:
- Uncoupling of oxidative phosphorylation leading to  growth inhibition via decreased cell proliferation (AOP 263)
- Uncoupling of oxidative phosphorylation leading to growth inhibition via glucose depletion (AOP 267)
- Mitochondrial complex III antagonism leading to growth inhibition (1) (AOP 286)
- Mitochondrial ATP synthase antagonism leading to growth inhibition (1) (AOP 290)
- Increase in reactive oxygen species leading to growth inhibition via oxidative DNA damage and cell cycle disruption (AOP 324)
- Increase in reactive oxygen species leading to growth inhibition via lipid peroxidation and decreased cell proliferation (AOP 326)
- Increase in reactive oxygen species leading to growth inhibition via protein oxidation and decreased cell proliferation (AOP 332)
- Excessive reactive oxygen species leading to growth inhibition via fatty acid oxidation and reduced cell proliferation (AOP 601)
- Excessive reactive oxygen species leading to growth inhibition via oxidative DNA damage (AOP 602)
- Excessive reactive oxygen species leading to growth inhibition via protein oxidation and cell cycle disruption (AOP 603)

Description:
This key event relationship describes reduced cell proliferation (cell growth, division or a combination of these) leading to reduced tissue, organ or individual growth.

Weight of evidence:
The overall evidence supporting Relationship 2205 is considered moderate.

Biological plausibility:
The biological plausibility of Relationship 2205 is considered high.
Rationale: The biological structural and functional relationship between cell proliferation and growth is well established. It is commonly accepted that the size of an organism, organ or tissue is dependent on the total number and volume of the cells it contains, and the amount of extracellular matrix and fluids (Conlon 1999). Impairment to cell proliferation can logically affect tissue and organismal growth.

Empirical evidence:
The empirical support of Relationship 2205 is considered low.
Rationale: Because cell proliferation is typically measured in vitro, while growth of an organism is measured in vivo, few studies have measured both in the same experiment. There is one zebrafish study reporting concordant relationship between reduced cell proliferation and embryo growth with some inconsistencies (Bestman 2015).

Uncertainties and inconsistencies:
- In zebrafish embryos exposed to 2,4-DNP, significant growth inhibition (AO), as indicated by whole embryo length, caudal primary (CaP) motor neuron axons and otic vesicle length (OVL) ratio after 21h, somite width and eye diameter after 45h exposure was identified, after 21h, whereas a non- significant reduction in cell proliferation was observed (Bestman 2015).

Quantitative understanding:
The quantitative understanding of Relationship 2205 is moderate.
Rationale: Multiple mathematical models describing the quantitative relationships between cell proliferation and tissue growth exist for both animals (Binder 2008) and plants (Mosca 2018). There are also numerous models that are specifically developed for predicting tumor growth based on the proliferation rate (Jarrett 2018).

Taxonomic applicability:
Taxonomic applicability
Relationship 2205 is considered applicable to all eukaryotes (both unicellular and multicellular), as growth (or population growth of alga) is well known to be achieved through cell proliferation in animals, plants and some microorganisms.
Sex applicability
Relationship 2205 is considered applicable to both all sexes, as cell proliferation leading to growth is a fundamental process and not sex-specific.
Life-stage applicability
Relationship 2205 is considered applicable to all life stages, as cell proliferation leading to growth is essential for maintaining basic biological processes throughout an organism’s life.

References:
Bestman JE, Stackley KD, Rahn JJ, Williamson TJ, Chan SS. 2015. The cellular and molecular progression of mitochondrial dysfunction induced by 2,4-dinitrophenol in developing zebrafish embryos. Differentiation 89:51-69. DOI: 10.1016/j.diff.2015.01.001.
Binder BJ, Landman KA, Simpson MJ, Mariani M, Newgreen DF. 2008. Modeling proliferative tissue growth: a general approach and an avian case study. Phys Rev E Stat Nonlin Soft Matter Phys 78:031912. DOI: 10.1103/PhysRevE.78.031912.
Conlon I, Raff M. 1999. Size control in animal development. Cell 96:235-244. DOI: 10.1016/s0092-8674(00)80563-2.
Jarrett AM, Lima EABF, Hormuth DA, McKenna MT, Feng X, Ekrut DA, Resende ACM, Brock A, Yankeelov TE. 2018. Mathematical models of tumor cell proliferation: A review of the literature. Expert Review of Anticancer Therapy 18:1271-1286. DOI: 10.1080/14737140.2018.1527689.
Mosca G, Adibi, M., Strauss, S., Runions, A., Sapala, A., Smith, R.S. 2018. Modeling Plant Tissue Growth and Cell Division. In Morris R., ed, Mathematical Modelling in Plant Biology. Springer, Cham.